N-(1-amino-3-methyl-1-oxobutan-2-yl)-1-(5-fluoropentyl)-1H-indazole-3-carboxamide
Homo sapiens, Comparative Toxicogenomics Database, MeSH C000599672

Interactions in context:
- N-(1-amino-3-methyl-1-oxobutan-2-yl)-1-(5-fluoropentyl)-1H-indazole-3-carboxamide binds to and results in increased activity of CNR1 protein (PMID 27547266, 29963207)
- N-(1-amino-3-methyl-1-oxobutan-2-yl)-1-(5-fluoropentyl)-1H-indazole-3-carboxamide binds to and results in increased activity of CNR2 protein (PMID 27547266, 29963207)
